Organism: Ralstonia metallidurans CH34
Source: RegPrecise 3
Regulator type: Transcription factor
Size: 2 genes in 1 operons
Method: comparative genomics reconstruction; positions are relative to the first gene's start codon

Regulated operons:
Operon oapT-oapD
  Site: ACCTGTACGGTT-(11)-AACTGTACGGTA-(15)-GACCGTATATTC at -166 (score 13.3)
  oapT (Rmet_0205): Omega-amino acid--pyruvate aminotransferase (EC 2.6.1.18), PLP dependent
  oapD (Rmet_0206): Predicted NAD-dependent succinate-semialdehyde dehydrogenase (EC 1.2.1.16)

Regulon: OapR regulon
Biological process: Gamma-aminobutyrate utilization
Regulator family: GntR/MocR
Regulator locus tag: Rmet_0204
Regulog: OapR - Ralstonia
